MNXR185584: reaction in the MetaNetX namespace

Reaction: 2 H(+) (MNXM1) + 2 Reduced-ferredoxins (MNXM681091) + O2 (MNXM735438) + 18:1-16:1-MGDG (MNXM7971) = 2 Oxidized-ferredoxins (MNXM588581) + 1-18:1-2-16:2-monogalactosyldiacylglycerol (MNXM7972) + 2 H2O (WATER)
Mass and charge balanced.
Compounds:
- H(+) (MNXM1; mnx:PROTON), H, charge 1, SMILES [H+]
- Reduced-ferredoxins (MNXM681091; seedM:cpd28082), Fe2S2*8, charge 5, SMILES [*][*][Fe+2]1([*][*])S[Fe+3]([*][*])([*][*])S1
- O2 (MNXM735438; chebi:15379), O2, charge 0, SMILES O=O
- 18:1-16:1-MGDG (MNXM7971; chebi:191330), C43H78O10, charge 0, SMILES CCCCCCCC/C=C\CCCCCCCC(=O)OC[C@H](CO[C@@H]1O[C@H](CO)[C@H](O)[C@H](O)[C@H]1O)OC(=O)CCCCC/C=C\CCCCCCCC
- Oxidized-ferredoxins (MNXM588581; seedM:cpd27757), Fe2S2*8, charge 6, SMILES [*][*][Fe+3]1([*][*])S[Fe+3]([*][*])([*][*])S1
- 1-18:1-2-16:2-monogalactosyldiacylglycerol (MNXM7972; metacycM:CPD-8077), C43H76O10, charge 0, SMILES CCCCC/C=C\C/C=C\CCCCCC(=O)O[C@H](COC(=O)CCCCCCC/C=C\CCCCCCCC)CO[C@@H]1O[C@H](CO)[C@H](O)[C@H](O)[C@H]1O
- H2O (WATER; mnx:WATER), H2O, charge 0, SMILES [H]O[H]

The same reaction in each source database:
- ModelSEED rxn44177: O2 + 2 H+ + 1-(9Z-octadecenoyl)-2-(7Z-hexadecenoyl)-3-O-beta-D-galactosyl-sn-glycerol, + 2 Reduced-ferredoxins = 2 H2O + 1-(9Z-octadecenoyl)-2-(7Z,10Z-hexadecadienoyl)-3-O-beta-D-galactosyl-sn-glycerol + 2 Oxidized-ferredoxins
